MNXR118507: reaction in the MetaNetX namespace

Reaction: (2E)-3-(2,4-dihydroxy-5-methoxyphenyl)prop-2-enoic acid (MNXM114427) = (Z)-6'-hydroxyferulate (MNXM114432) + H(+) (MNXM1)
Mass and charge balanced.
Compounds:
- (2E)-3-(2,4-dihydroxy-5-methoxyphenyl)prop-2-enoic acid (MNXM114427; chebi:188953), C10H10O5, charge 0, SMILES COC1=C(O)C=C(O)C(/C=C/C(=O)O)=C1
- (Z)-6'-hydroxyferulate (MNXM114432; metacycM:CPD-15076), C10H9O5, charge -1, SMILES COC1=CC(/C=C\C(=O)[O-])=C(O)C=C1O
- H(+) (MNXM1; mnx:PROTON), H, charge 1, SMILES [H+]
EC numbers: 5.2.1

The same reaction in each source database:
- MetaCyc RXN-14070: (E)-6'-hydroxyferulate => (Z)-6'-hydroxyferulate
- ModelSEED rxn47605: (E)-6'-hydroxyferulate = (Z)-6'-hydroxyferulate
